CDCA8: pathway-derived functional interactions
Reactome functional interaction network. Organism: Homo sapiens.

- CDCA8 acts on [activation, same complex, shared input] KIF2C.
- CDCA8 acts on [activation] KIF23, RACGAP1.
- CDCA8 acts on and is acted on by [activation, same complex, shared input] CENPA.
- CDCA8 is acted on by [activation, same complex, shared input] BUB1.
- CDCA8 is acted on by [activation] KIF20A, PEBP1.
- CDCA8 is acted on by [catalysis, same complex, shared input] NUP107, NUP133, NUP160, NUP37, NUP43, NUP85, NUP98, PLK1, RANBP2, RANGAP1, SEH1L.
- CDCA8 is acted on by [catalysis, shared input] UBE2I.
- CDCA8 is acted on by [catalysis] AAAS, CCNB1, CCNB2, CDK1, ESPL1, NDC1, NUP153, NUP155, NUP188, NUP205, NUP210, NUP214, NUP35, NUP42, NUP50, NUP54, NUP58, NUP62, NUP88, NUP93, PIAS3, POM121, POM121C, RAE1, TPR.
- CDCA8 is functionally linked, without direction, to [same complex, same reaction, shared input] CDC42, DIAPH2.
- CDCA8 is functionally linked, without direction, to [same complex, shared input] AHCTF1, AURKB, B9D2, BIRC5, BUB1B, BUB3, CDC20, CDCA5, CENPC, CENPE, CENPF, CENPH, CENPI, CENPK, CENPL, CENPM, CENPN, CENPO, CENPP, CENPQ, CENPS, CENPT, CENPU, CKAP5, CLASP1, CLASP2, CLIP1, CUL3, DSN1, DYNC1H1, DYNC1I1, DYNC1I2, DYNC1LI1, DYNC1LI2, DYNLL1, DYNLL2, EML4, ERCC6L, EVI5, INCENP, ITGB3BP, KIF18A, KIF2A, KIF2B, KLHL13, KLHL9, KNL1, KNTC1, MAD1L1, MAD2L1, MAPRE1, MIS12, NDC80, NDE1, NDEL1, NSL1, NUDC, NUF2, PAFAH1B1, PDS5A, PDS5B, PMF1, PPP1CC, RAD21, RCC2, RPS27, SEC13, SGO1, SGO2, SKA1, SKA2, SMC1A, SMC3, SPC24, SPC25, SPDL1, STAG1, STAG2, TAOK1, WAPL, XPO1, ZW10, ZWILCH, ZWINT.
- CDCA8 is functionally linked, without direction, to [shared input] PSMA3, SUMO2, SUMO3.